Text mining of the figure suggests these Homo sapiens genes: RAF1, GRB2, CRK, EGFR, EGF

Caption: Schematic of the EGF activated ERK pathway: This is a schematic of the EGF activated ERK pathway beginning at the level of EGF binding to EGFR and finishing at the level of ERK; see the text for more details on the features and functions of the pathway. Mutations to the proteins highlighted in red are well known to result in the constitutive activation of ERK, leading to the subsequent development cancer.
Paper: Computational modelling of cancerous mutations in the EGFR/ERK signalling pathway. Richard J Orton, et al. BMC Syst Biol. 2009;3:100-100. PMC2764635, Figure 1
Pathway figure: The EGF activated ERK pathway: This is a schematic of the EGF activated ERK pathway beginning at the level of EGF binding to EGFR and finishing at the level of ERK; see the text for more details on the features and functions of the pathway
